Pathway: Carbohydrate degradation
Organism: Bacillus licheniformis (strain ATCC 14580 / DSM 13 / JCM 2505 / CCUG 7422 / NBRC 12200 / NCIMB 9375 / NCTC 10341 / NRRL NRS-1264 / Gibson 46)

Class: Carbohydrate degradation

Member: D-tagatose-1-phosphate kinase, gene tagK (BL01904), UniProt Q65EY9, EC 2.7.1.234
  alpha-D-tagatopyranose 1-phosphate + ATP => D-tagatofuranose 1,6-bisphosphate + ADP + H(+) [RHEA:69536] PMID:26159072
  Cofactors: Mg(2+)
  Regulation: Activity is inhibited by tagatose-6-phosphate and fructose-6-phosphate.
  Evidence for the pathway: experimental (PMID:23524682)
